Automatic matches of the figure's words to Homo sapiens gene names (unchecked): MAPK1, TIMP1, MAPK3, IL1B

Caption: Neuroinflammation activates bystander microglia and astrocytes to secrete IL-1β. Astrocytes respond to IL-1β by secreting TIMP-1. In this study we use a panel of small molecule pathway-selective inhibitors to delineate the signal transduction mechanism facilitating IL-1β-induced astrocyte TIMP-1 expression. p38K- and ERK1/2-selective inhibitors reduced and completely blocked IL-1β-induced astrocyte TIMP-1 mRNA and protein expression, respectively. U0126, the ERK1/2-selective inhibitor, also blocked TIMP-1 promoter activity.
Paper: Extracellular Regulated Kinase 1/2 Signaling Is a Critical Regulator of Interleukin-1β-Mediated Astrocyte Tissue Inhibitor of Metalloproteinase-1 Expression. Jerel Fields, et al. PLoS One. 2013;8(2):e56891. PMC3572966, F5
Pathway figure: Extracellular Regulated Kinase 1/2 Signaling Is a Critical Regulator of Interleukin-1Beta-Mediated Astrocyte Tissue Inhibitor of Metalloproteinase-1 Expression
